Imazethapyr
KEGG compound C18865

Properties:
Formula: C15H19N3O3
Exact mass: 289.1426
Mol weight: 289.3297

Classification:
Pesticides > Pesticides > Herbicides > Imidazolinone herbicides

Cross-references:
CAS: 81335-77-5
PubChem: 124489537
ChEBI: 82022
